ZBED1 (zinc finger BED-type containing 1)
Homo sapiens, CollecTRI

Content: signed transcription factor to target gene interactions collected from curated and text-mined resources

Activated targets (6):
- MYB (MYB proto-oncogene, transcription factor): ExTRI, NTNU curated; PMID 12384302
- RPS6 (ribosomal protein S6): GOA, SIGNOR; PMID 17220279
- PCNA (proliferating cell nuclear antigen): ExTRI, GEREDB; PMID 15358517, 16629902, 8632015, 8785516, 9278447, 9498568
- RPS10 (ribosomal protein S10): GOA, SIGNOR; PMID 17220279
- EIF4A1 (eukaryotic translation initiation factor 4A1): GEREDB; PMID 17888422
- RPS12 (ribosomal protein S12): GOA, SIGNOR; PMID 17220279

Repressed targets (1):
- GATA4 (GATA binding protein 4): SIGNOR; PMID 22021382

Targets with no sign in the literature, counted as activated by default (15):
- MT-ATP6 (mitochondrially encoded ATP synthase 6): ExTRI; PMID 17220279
- SSBP1 (single stranded DNA binding protein 1): GEREDB; PMID 10788480
- HEXIM1 (HEXIM P-TEFb complex subunit 1): ExTRI; PMID 22095517
- RAF1 (Raf-1 proto-oncogene, serine/threonine kinase): ExTRI; PMID 9016631
- ZBED1 (zinc finger BED-type containing 1): ExTRI; PMID 10454549, 12758126, 22960233
- CAT (catalase): ExTRI, GEREDB; PMID 14982956
- AQP1 (aquaporin 1 (Colton blood group)): ExTRI; PMID 18760387
- RFC1 (replication factor C subunit 1): ExTRI; PMID 17381512
- H1-2 (H1.2 linker histone, cluster member): ExTRI; PMID 12663651
- EPHA5 (EPH receptor A5): ExTRI; PMID 24752236
- LATS1 (large tumor suppressor kinase 1): ExTRI; PMID 22206044
- RHOH (ras homolog family member H): ExTRI; PMID 19032147
- AKT1 (AKT serine/threonine kinase 1): ExTRI; PMID 23765843
- TBP (TATA-box binding protein): ExTRI; PMID 11033359
- HP (haptoglobin): ExTRI; PMID 19136464
